Organism: Pseudomonas aeruginosa PAO1
Location: Cytoplasmic
General function: tRNA wobble uridine modification
Specific function: tRNA (uracil) methyltransferase activity

## Gene Ontology
Function: tRNA (uracil) methyltransferase activity
Process: tRNA wobble uridine modification

Protein: conserved hypothetical protein (PA0774); also called yecP